Drug: Rabusertib (USAN/INN)
KEGG drug D10397

## Properties
Formula: C18H22BrN5O3
Exact mass: 435.0906
Mol weight: 436.30

## Efficacy
Antineoplastic, Checkpoint kinase (serine/threonine-protein kinase) inhibitor

## Targets
CHEK1

## Pathways of the targets
Cell cycle (hsa04110)

## Classification
Target-based classification of drugs > Protein kinases > Serine/threonine kinases > CAMK group > CHEK1

## Cross-references
CAS: 911222-45-2
PubChem: 172232490
